Pathway figure: Regulated cell death (RCD) in cancer: key pathways and targeted therapies
Paper: Regulated cell death (RCD) in cancer: key pathways and targeted therapies. Fu Peng, et al. Signal Transduct Target Ther. 2022;7:286. PMC9376115, F6
Automatic matches of the figure's words to Homo sapiens gene names (unchecked): BAP1, ATF3, GPX4, NCOA4, POR, LOX, LPCAT3, ACSL4, KEAP1
Automatic matches of the figure's words to Mus musculus gene names (unchecked): Bap1, Atf3, Gpx4, Ncoa4, Por, Lox, pl, Lpcat3, Acsl4, Keap1

Caption: Small-molecule compounds targeting ferroptosis pathways in cancer. There are two main pathways to exert antitumor activity by targeting ferroptosis. The intracellular antioxidant stress system mainly relies on GPX4 to remove excess lipid peroxide. GPX4 of the antioxidant system will reduce the lipid peroxide PL-OOH to the corresponding lipid alcohol PL-OH, so as to reduce the burden of lipid peroxidation and protect the cell membrane from damage. Cystine enters the cytoplasm through SLC7A11, transforms into cystine, and enters the GSH biosynthesis pathway. GSH is involved in the hydrolysis of PL-OOH by GPX4. The inhibition of GSH synthesis or the inactivation of GPX4 can make the excess PL-OOH in cells unable to be cleared, resulting in cell oxidative damage and the occurrence of ferroptosis. It is worth noting that in this process, BAP1, ATF3, Beclin1 and p53 will inhibit the function of SLC7A11. When intracellular iron is overloaded, a large number of free radicals can react with PUFA of cell membrane phospholipids under the catalysis of ester oxygenase and iron, and produce a large number of PL-OOH through the promotion of POR, a positive regulatory protein of iron death phospholipid peroxidation in tumor cells, resulting in ferroptosis. In addition to the direct pathway of PUFA mediated PL-OOH production, PUFA can also be incorporated into phospholipid membrane through ACSL4, esterified into PUFA COA, esterified into PL through LPCAT3, and then oxidized into toxic PL-OOH by lipoxygenases (LOXs). In addition, the extracellular Fe3+ is combined with transferrin, transported into the cell through TFR1 and reduced to Fe2+, and then stored in the intracellular LIP with the help of intracellular NRF2. Fe2+ can transfer electrons to produce free radicals or ROS with oxidation ability through Fenton reaction with peroxide, so as to promote the oxidation process of LOXs
